# Naltrexone Action Pathway (SMP0000687, PW000664)

Organism: Homo sapiens
Category: Metabolite Pathway / Drug Action

## Summary
Naltrexone (also known as ReVia and Vivitrol) is a competitive antagonist of mu-type opioid receptor in the central nervous system (CNS). Naltrexone is also a type of medication that are used for manage opioid or alcohol dependence. Binding of naltrexone can prevent the effects that caused by endogenous opioids, which results in antagonization of effects of opiates such as respiratory depression or drug craving.

## Proteins
Sodium/potassium-transporting ATPase subunit alpha-3 (ATP1A3, P13637); Alpha-1A adrenergic receptor (ADRA1A, P35348); Glutamate [NMDA] receptor subunit 3A (GRIN3A, Q8TCU5); Sodium channel subunit beta-1 (SCN1B, Q07699); ATPase, (Na+)/K+ transporting, beta 4 polypeptide (B7ZKV8); Beta-endorphin (POMC, P01203); Sodium channel protein type 10 subunit alpha (SCN10A, Q9Y5Y9); Sodium/potassium-transporting ATPase subunit gamma (FXYD2, P54710); Sodium/potassium-transporting ATPase subunit beta-3 (ATP1B3, P54709); Sodium-dependent noradrenaline transporter (SLC6A2, P23975); Neuroendocrine convertase 2 (PCSK2, P16519); Neuronal acetylcholine receptor subunit alpha-4 (CHRNA4, P43681); Pro-opiomelanocortin (POMC, P01189); D(1A) dopamine receptor (DRD1, P21728); Neuronal acetylcholine receptor subunit beta-2 (CHRNB2, P17787); Sodium-dependent serotonin transporter (SLC6A4, P31645); Sodium/potassium-transporting ATPase subunit beta-1 (ATP1B1, P05026); Sodium/potassium-transporting ATPase subunit beta-2 (ATP1B2, P14415); Sodium/potassium-transporting ATPase subunit alpha-4 (ATP1A4, Q13733); Sodium/potassium-transporting ATPase subunit alpha-1 (ATP1A1, P05023); Voltage-dependent calcium channel subunit alpha-2/delta-2 (CACNA2D2, Q9NY47); Sodium-dependent dopamine transporter (SLC6A3, Q01959); Voltage-dependent P/Q-type calcium channel subunit alpha-1A (CACNA1A, O00555); Mu-type opioid receptor (OPRM1, P35372); Glutamate [NMDA] receptor subunit zeta-1 (GRIN1, Q05586); 5-hydroxytryptamine receptor 1A (HTR1A, P08908); Voltage-dependent L-type calcium channel subunit beta-1 (CACNB1, Q02641); Kv channel-interacting protein 2 (KCNIP2, Q9NS61); Glutamate [NMDA] receptor subunit epsilon-1 (GRIN2A, Q12879); Potassium voltage-gated channel subfamily D member 2 (KCND2, Q9NZV8); Sodium/potassium-transporting ATPase subunit alpha-2 (ATP1A2, P50993)

## Metabolites
Adenosine diphosphate; Adenosine triphosphate; Calcium; Dopamine; Naltrexone; Norepinephrine; Phosphate; Potassium; Serotonin; Sodium; Water

## Reactions
1. Transport: Potassium [Cytoplasm] => Potassium [Extracellular Space]; transporter: Nicotinic Acetylcholine Receptor (CHRNB2, CHRNA4), Voltage Gated Potassium Channel (KCND2, KCNIP2)
2. Transport: Sodium [Extracellular Space] => Sodium [Cytoplasm]; transporter: Sodium channel (SCN10A, SCN1B), Nicotinic Acetylcholine Receptor (CHRNB2, CHRNA4)
3. Transport: Calcium [Extracellular Space] => Calcium [Cytoplasm]; transporter: L type Calcium channel (CACNA2D2, CACNB1, CACNA1A), Nicotinic Acetylcholine Receptor (CHRNB2, CHRNA4), Glutamate receptor ionotropic (GRIN3A, GRIN2A, GRIN1)
4. Transport: Norepinephrine => Norepinephrine [Extracellular Space]
5. Transport: Sodium [Extracellular Space] + Norepinephrine [Extracellular Space] => Norepinephrine + Sodium; transporter: Sodium-dependent noradrenaline transporter (SLC6A2)
6. Transport: Serotonin => Serotonin [Extracellular Space]
7. Transport: Sodium [Extracellular Space] + Serotonin [Extracellular Space] => Serotonin + Sodium; transporter: Sodium-dependent serotonin transporter (SLC6A4)
8. Transport: Sodium [Extracellular Space] + Dopamine [Extracellular Space] => Dopamine + Sodium; transporter: Sodium-dependent dopamine transporter (SLC6A3)
9. Transport: Dopamine => Dopamine [Extracellular Space]
10. Adenosine triphosphate [Neuron, Cytoplasm] + Water [Neuron, Cytoplasm] + 3 Sodium [Neuron, Cytoplasm] + 2 Potassium [Neuron, Extracellular Space] => Adenosine diphosphate [Neuron, Cytoplasm] + Phosphate [Neuron, Cytoplasm] + 3 Sodium [Neuron, Extracellular Space] + 2 Potassium [Neuron, Cytoplasm]; catalysed by Sodium/potassium ATPase (ATP1A3, ATP1A2, FXYD2, ATP1B3, ATP1A4, ATP1B2, ATP1B1, ATP1A1) in Cell Membrane; EC 3.6.3.9
11. Pro-opiomelanocortin (POMC) => Beta-endorphin (POMC); catalysed by Neuroendocrine convertase 2 (PCSK2); EC 3.4.21.94
12. Transport: Beta-endorphin (POMC) => Beta-endorphin (POMC) [Extracellular Space]

## Regulation
Activation (+): Norepinephrine activation of Alpha-1A adrenergic receptor; Alpha-1A adrenergic receptor (ADRA1A) [Cell Membrane]; Norepinephrine [Extracellular Space]
Activation (+): Dopamine activation of dopamine receptor; Dopamine [Extracellular Space]; D(1A) dopamine receptor (DRD1) [Cell Membrane]
Inhibition (-): Naltrexone inhibiton of Mu-type opioid receptor; Mu-type opioid receptor (OPRM1); Naltrexone
Activation (+): Beta-Endorphin activation of Mu-Type Receptor; Beta-endorphin (POMC) [Extracellular Space]; Mu-type opioid receptor (OPRM1) [Cell Membrane]
Activation (+): Serotonin activate of 5-hydroxytryptamine receptor 1A; 5-hydroxytryptamine receptor 1A (HTR1A) [Cell Membrane]; Serotonin [Extracellular Space]

## Linked pathways
Naltrexone inhibiton of Mu-type opioid receptor; Beta-Endorphin activation of Mu-Type Receptor; Serotonin activate of 5-hydroxytryptamine receptor 1A; Norepinephrine activation of Alpha-1A adrenergic receptor; Dopamine activation of dopamine receptor

## References
PMID 2841104, PMID 7905839, PMID 7957926, PMID 7891175, PMID 11176968, PMID 10049321, PMID 8898206, PMID 1385409, PMID 1309651, PMID 7916667, PMID 9880589, PMID 10766861, PMID 10762351, PMID 9839820, PMID 16641997, PMID 21248752, PMID 7851891, PMID 19710327